Caption: Targeting MRD/MMSC with small-drug inhibitors, immune-based interventions and IL-6-targeted therapies may result in a cure for patients with myeloma. a Curative blueprint for myeloma. The currently available myeloma therapies are highly efficient in killing the great majority of myeloma cells (excentric nucleus, rich cytoplasm, paranuclear Golgi zone) but are unable to eradicate a tiny subpopulation of cells that exhibit stem cell-like features and are called MMSCs. These cells underlie MRD and often acquire drug resistance in the course of myeloma treatment, leading to relapse of a therapy-resistant tumor. Treatments that target MMSC/MRD efficiently may result in a cure for myeloma. Owing to the genetic complexity of myeloma and its perpetual clonal diversification [– ], targeted eradication of MRD cells may be best accomplished in an adjuvant setting at a relatively early stage of myeloma treatment. b Two principal forms of MRD/MMSC-targeted therapies: small-drug inhibitors and immunological approaches. Inhibitors target stemness genes, such as MYC (JQ1); stemness pathways, such as Wnt (celecoxib), Notch (BMS-906024) and Hedgehog (itraconazole, cyclopamine); drug resistance pathway, such as multidrug resistance (sildenafil); and, last but not least, individual candidate MMSC genes, such as RARA2 (ATRA), NEK2 (CCT250863) and BTK (ibrutinib). Immune-based therapies for targeting MRD include CAR-T cells and dendritic cell vaccines (see main text for details). Also included is a growing panel of therapeutic monoclonal antibodies exhibiting reactivity to CS1 (elotuzumab), CD38 (daratumumab), CD56 (lorvotuzumab), VEGF (bevacizumab), EGR (cetuximab), KIR (IPH2101), FGFR3 (MFGR1877S), BAFF (LY2127399) and other myeloma targets. To be fully effective, immunotherapy must probably be combined with small-drug inhibitors and IL-6-targeted drugs shown in panel C. c Approaches to inhibit IL-6 signaling in myeloma including cancer stem cell-like cells (bottom) and bone marrow stroma cells (top) []. Labeled circles indicate active research areas, which can be categorized as follows: a Tocilizumab is a humanized antibody to IL-6R, which competitively inhibits IL-6 signaling by virtue of binding to the receptor's ligand-binding site []. The antibody inhibits both canonical/classical IL-6 signaling and IL-6 trans-signaling because it binds to both cell membrane-bound IL-6R and soluble IL-6R []. Tocilizumab has been approved for the treatment of arthritis and is currently undergoing clinical testing for other disease. However, there are no clinical trials of myeloma at this juncture. b Antibodies neutralizing IL-6 include mouse BE-8 (elsilimomab) and siltuximab (CNTO 328, Centocor). Siltuximab is a chimeric human-mouse antibody and thus less immunogenic than BE-8. Siltuximab shows promising activity in MM, even under conditions of dexamethasone-refractory disease []. Siltuximab is now in clinical trial for patients with high-risk smoldering myeloma (NCT01484275). A fully humanized, high-affinity derivative of B-E8, designated mAb 1339, has been developed recently. It showed promising preclinical activity in studies using mice and the IL-6-dependent HMCL, INA-6 [], but has not yet been advanced to clinical testing. A different approach for targeting the IL-6R, which relies on a recombinant protein instead of a monoclonal antibody, is afforded by Sant7. “Sant” stands for super antagonist; i.e., a genetically engineered human IL-6 that binds to gp80 with higher affinity than normal IL-6 does. However, because Sant7 does not recruit gp130 to the IL-6R, it blocks IL-6 signaling. Although Sant7 was highly effective in preclinical model systems of myeloma [–], it has not been further developed for clinical applications []. c An interesting development is a fusion protein that consists of soluble gp130 (sgp130) linked to the Fc-region of human IgG. The recombinant protein, dubbed FE999301, is jointly being developed for clinical use by CONARIS Research Institute (Kiel, Germany) and Ferring Pharmaceuticals (Saint-Prex, Switzerland) []. FE999301 builds on knowledge that sgp130 is a natural inhibitor of IL-6/sIL-6R []. FE999301 blocks primarily IL-6 trans-signaling, the main driver of IL-6's inflammatory functions. FE999301 was shown to be effective in a mouse model of inflammation-induced cancer []. d Inhibitors of gp130, such as gp130-targeting peptides []. e Small-molecule inhibitors that may block IL-6 production in BMSCs. One example is a recently developed indolinone inhibitor that abrogates the kinase activity of FGF and VEGF receptor tyrosine kinases, resulting in disruption of the IL-6/VEGF/FGF amplification loop described in the main text. This, in turn, led to enhanced spontaneous and dexamethasone-induced apoptosis of HMCLs and patient myeloma cells without inducing death in normal cells, such as B-lymphocytes []. Similarly, a newly developed histone deacetylase inhibitor dramatically reduces IL-6 production in BMSCs (by 80–95 %), and the subsequent induction of apoptosis in HMCLs and freshly isolated myeloma cells []
Paper: Preclinical validation of interleukin 6 as a therapeutic target in multiple myeloma. Timothy R. Rosean, et al. Immunol Res. ;59(0):188-202. PMC4209159, F3
Pathway figure: Targeting MRD/MMSC with small-drug inhibitors, immune-based interventions and IL-6-targeted therapies may result in a cure for patients with myeloma
